Possible Mus musculus genes, matched automatically to the figure's text: Fer, ap, Das

Caption: Signaling pathway analysis of differentially expressed lncRNAs. (A) The KEGG pathway analysis demonstrates that the genes are enriched in multiply pathways. (B) MAPK signaling pathway map. (C) TNF signaling pathway map. Dot size A indicates the gene numbers enriched in this pathway. Red B and C indicates upregulated genes. Green B and C indicates downregulated genes. lncRNAs, long noncoding RNAs; KEGG, Kyoto Encyclopedia of Genes and Genomes; MAPK, mitogen-activated protein kinase; TNF, tumor necrosis factor.
Paper: Epigenetic Landscape Analysis of the Long Non-Coding RNA and Messenger RNA in a Mouse Model of Corneal Alkali Burns. Li Jiang, et al. Invest Ophthalmol Vis Sci. 2021 Apr;62(4):28. PMC8083103, F5
Pathway figure: Epigenetic Landscape Analysis of the Long Non-Coding RNA and Messenger RNA in a Mouse Model of Corneal Alkali Burns
